IMP biosynthesis via de novo pathway in Bacillus cereus (strain ATCC 14579 / DSM 31 / CCUG 7414 / JCM 2152 / NBRC 15305 / NCIMB 9373 / NCTC 2599 / NRRL B-3711)

Class: Purine metabolism

Sub-pathway: 5-amino-1-(5-phospho-D-ribosyl)imidazole from N(2)-formyl-N(1)-(5-phospho-D-ribosyl)glycinamide
Step 1 of 2: Phosphoribosylformylglycinamidine synthase subunit PurL, gene purL (BC_0329), UniProt Q81IQ3, EC 6.3.5.3
  N(2)-formyl-N(1)-(5-phospho-beta-D-ribosyl)glycinamide + L-glutamine + ATP + H2O = 2-formamido-N(1)-(5-O-phospho-beta-D-ribosyl)acetamidine + L-glutamate + ADP + phosphate + H(+) [RHEA:17129]
  Location: Cytoplasm
  Function: Part of the phosphoribosylformylglycinamidine synthase complex involved in the purines biosynthetic pathway. Catalyzes the ATP-dependent conversion of formylglycinamide ribonucleotide (FGAR) and glutamine to yield formylglycinamidine ribonucleotide (FGAM) and glutamate. The FGAM synthase complex is composed of three subunits. PurQ produces an ammonia molecule by converting glutamine to glutamate. PurL transfers the ammonia molecule to FGAR to form FGAM in an ATP-dependent manner. PurS interacts with PurQ and PurL and is thought to assist in the transfer of the ammonia molecule from PurQ to PurL.
  Evidence for the pathway: by sequence model
Step 1 of 2: Phosphoribosylformylglycinamidine synthase subunit PurQ, gene purQ (BC_0328), UniProt Q81IQ4, EC 6.3.5.3, 3.5.1.2
  N(2)-formyl-N(1)-(5-phospho-beta-D-ribosyl)glycinamide + L-glutamine + ATP + H2O = 2-formamido-N(1)-(5-O-phospho-beta-D-ribosyl)acetamidine + L-glutamate + ADP + phosphate + H(+) [RHEA:17129]
  L-glutamine + H2O = L-glutamate + NH4(+) [RHEA:15889]
  Location: Cytoplasm
  Evidence for the pathway: by sequence model
Step 2 of 2: Phosphoribosylformylglycinamidine cyclo-ligase, gene purM (BC_0331), UniProt Q81IQ1, EC 6.3.3.1
  2-formamido-N(1)-(5-O-phospho-beta-D-ribosyl)acetamidine + ATP = 5-amino-1-(5-phospho-beta-D-ribosyl)imidazole + ADP + phosphate + H(+) [RHEA:23032]
  Location: Cytoplasm
  Evidence for the pathway: by sequence model

Sub-pathway: 5-amino-1-(5-phospho-D-ribosyl)imidazole-4-carboxamide from 5-amino-1-(5-phospho-D-ribosyl)imidazole-4-carboxylate
Step 1 of 2: Phosphoribosylaminoimidazole-succinocarboxamide synthase, gene purC (BC_0326), UniProt Q81IQ6, EC 6.3.2.6
  5-amino-1-(5-phospho-D-ribosyl)imidazole-4-carboxylate + L-aspartate + ATP = (2S)-2-[5-amino-1-(5-phospho-beta-D-ribosyl)imidazole-4-carboxamido]succinate + ADP + phosphate + 2 H(+) [RHEA:22628]
  Evidence for the pathway: by sequence model

Sub-pathway: 5-formamido-1-(5-phospho-D-ribosyl)imidazole-4-carboxamide from 5-amino-1-(5-phospho-D-ribosyl)imidazole-4-carboxamide (10-formyl THF route)
Step 1 of 1: Bifunctional purine biosynthesis protein PurH, gene purH (BC_0333), UniProt Q81IP9, EC 2.1.2.3, 3.5.4.10
  (6R)-10-formyltetrahydrofolate + 5-amino-1-(5-phospho-beta-D-ribosyl)imidazole-4-carboxamide = 5-formamido-1-(5-phospho-D-ribosyl)imidazole-4-carboxamide + (6S)-5,6,7,8-tetrahydrofolate [RHEA:22192]
  IMP + H2O = 5-formamido-1-(5-phospho-D-ribosyl)imidazole-4-carboxamide [RHEA:18445]
  Evidence for the pathway: by sequence model

Sub-pathway: IMP from 5-formamido-1-(5-phospho-D-ribosyl)imidazole-4-carboxamide
Step 1 of 1: Bifunctional purine biosynthesis protein PurH, gene purH (BC_0333), UniProt Q81IP9, EC 2.1.2.3, 3.5.4.10
  (6R)-10-formyltetrahydrofolate + 5-amino-1-(5-phospho-beta-D-ribosyl)imidazole-4-carboxamide = 5-formamido-1-(5-phospho-D-ribosyl)imidazole-4-carboxamide + (6S)-5,6,7,8-tetrahydrofolate [RHEA:22192]
  IMP + H2O = 5-formamido-1-(5-phospho-D-ribosyl)imidazole-4-carboxamide [RHEA:18445]
  Evidence for the pathway: by sequence model
